MNXR175164: xenobiotic-transporting ATPase

Reaction: Nitrocefin [side 1] + H(+) [side 2] + ADP [side 2] + phosphate [side 2] = Nitrocefin [side 2] + ATP [side 2] + H2O [side 2]
Mass and charge balanced. Transport between compartments.
Compounds:
- Nitrocefin (MNXM1369600; chebi:201375), C21H16N4O8S2, charge 0, SMILES O=C(CC1=CC=CS1)NC1C(=O)N2C(C(=O)O)=C(C=CC3=C([N+](=O)[O-])C=C([N+](=O)[O-])C=C3)CSC12
- H(+) (MNXM1; mnx:PROTON), H, charge 1, SMILES [H+]
- ADP (MNXM40333; chebi:456216), C10H12N5O10P2, charge -3, SMILES NC1=NC=NC2=C1N=CN2[C@@H]1O[C@H](COP(=O)([O-])OP(=O)([O-])[O-])[C@@H](O)[C@H]1O
- phosphate (MNXM9; chebi:43474), HO4P, charge -2, SMILES [H]OP(=O)([O-])[O-]
- ATP (MNXM3; chebi:30616), C10H12N5O13P3, charge -4, SMILES NC1=NC=NC2=C1N=CN2[C@@H]1O[C@H](COP(=O)([O-])OP(=O)([O-])OP(=O)([O-])[O-])[C@@H](O)[C@H]1O
- H2O (WATER; mnx:WATER), H2O, charge 0, SMILES [H]O[H]
EC numbers: 3.6.3.44 (Transferred entry: 7.6.2.2)

The same reaction in each source database:
- ModelSEED rxn18862 (xenobiotic-transporting ATPase; 3.6.3.44-RXN.ce.metaexp.CPD-9230_CPD-9230; ATP phosphohydrolase (steroid-exporting); ATP phosphohydrolase (xenobiotic-exporting); MDR protein; P-glycoprotein; PDR protein; multidrug-resistance protein; pleiotropic-drug-resistance protein; steroid-transporting ATPase): H2O [inside] + ATP [inside] + cephalosporin 87/312 [inside] = ADP [inside] + Phosphate [inside] + H+ [inside] + cephalosporin 87/312 [outside]
